HYM1 (SGD:S000001672)
GO-CAM causal activity model. Organism: Saccharomyces cerevisiae S288C.

Annotated activities:
- HYM1 acts in septum digestion after cytokinesis [mutant phenotype: PMID 11259593]
- HYM1 has no recorded molecular function [no data found: GO_REF:0000015]
- HYM1 acts in budding cell apical bud growth [genetic interaction: PMID 12972564]
- HYM1 acts in regulation of DNA-templated transcription [mutant phenotype: PMID 12972564]
Other statements:
- HYM1 (located in cellular bud) [direct assay: PMID 12972564]
- HYM1 (located in incipient cellular bud site) [direct assay: PMID 12972564]
- HYM1 (located in mating projection tip) [direct assay: PMID 12972564]